IKZF1: pathway-derived functional interactions
Reactome functional interaction network. Organism: Homo sapiens.

IKZF1 inhibits (-) and is acted on by [activation, inhibition] MAML1, MAML2, MAML3, NOTCH3, RBPJ.